Pathway: lipoprotein biosynthesis (signal peptide cleavage)
Organism: Staphylococcus aureus (strain JH1)

Class: Protein modification

Member: Lipoprotein signal peptidase, gene lspA (SaurJH1_1280), UniProt A6U115, EC 3.4.23.36
  Release of signal peptides from bacterial membrane prolipoproteins. Hydrolyzes -Xaa-Yaa-Zaa-|-(S,diacylglyceryl)Cys-, in which Xaa is hydrophobic (preferably Leu), and Yaa (Ala or Ser) and Zaa (Gly or Ala) have small, neutral side chains.
  Location: Cell membrane; Multi-pass membrane protein
  Function: This protein specifically catalyzes the removal of signal peptides from prolipoproteins.
  Evidence for the pathway: by sequence model
